A compound

## Properties
* Formula: C5H11O8P
* Exact mass: 230.0192
* Mol weight: 230.11

Name of this compound: L-Arabinose 1-phosphate
KEGG compound C06238

## Cross-references
* PubChem: 8479
* ChEBI: 35423
* J-GLOBAL: J2.761.967C
